EC 3.1.4.1: phosphodiesterase I (BRENDA) (part 5 of 11)
Reaction: [nucleotide]n + H2O = [nucleotide]m + Nucleotide

Inhibitors (-) (continued):
- 5'-deoxyribonucleotides; Lactobacillus acidophilus [Sabatini 1969]
- 5'-deoxyribonucleotides (end-product inhibition); Beta vulgaris, Sus scrofa, Hordeum vulgare [Lerch 1972, Razzell 1961b, Wang 1993]
- 5'-nucleotides; Rattus norvegicus, Homo sapiens, Lactobacillus acidophilus [Futai 1967, Luthje 1985, Sabatini 1969]
- 5'-nucleotides (end-product inhibition); Homo sapiens, Beta vulgaris, Sus scrofa, Hordeum vulgare [Sakura 1998, Lerch 1972, Razzell 1961b, Wang 1993]
- 5'-ribonucleotides; Lactobacillus acidophilus [Sabatini 1969]
- 5'-ribonucleotides (end-product inhibition); Beta vulgaris, Hordeum vulgare [Lerch 1972, Wang 1993]
- 5-[3-benzyloxyphenyl]-1,3,4-oxadiazole-2(3H)-thione; Bothrops atrox, Homo sapiens [Khan 2009]
- 5-[3-hydroxyphenyl]-1,3,4-oxadiazole-2(3H)-thione; Bothrops atrox [Khan 2009]
- 5-[4-(t-butyldimethylsilyloxy)-phenyl]-1,3,4-oxadiazole-2(3H)-thione; Bothrops atrox, Homo sapiens [Khan 2009]
- 5-[4-(t-butyldimethylsilyloxy)-phenyl]-1,3,4-thiadiazole-2(3H)-thione; Bothrops atrox [Khan 2009]
- 5-[4-benzyloxyphenyl]-1,3,4-oxadiazole-2(3H)-thione; Bothrops atrox, Homo sapiens [Khan 2009]
- 5-[4-benzyloxyphenyl]-3-octyl-1,3,4-oxadiazole-2(3H)-thione; Bothrops atrox [Khan 2009]
- 5-[4-hydroxyphenyl]-1,3,4-oxadiazole-2(3H)-thione; Bothrops atrox [Khan 2009]
- 5-[4-hydroxyphenyl]-1,3,4-thiadiazole-2(3H)-thione; Bothrops atrox, Homo sapiens [Khan 2009]
- 5-[4-pyridyl]-1,3,4-oxadiazole-2(3H)-thione; Bothrops atrox [Khan 2009]
- 5-[4-pyridyl]-1,3,4-thiadiazole-2(3H)-thione; Bothrops atrox, Homo sapiens [Khan 2009]
- 6,6'-[(1R,2R,3S,4S)-2,4-bis(4-hydroxyphenyl)cyclobutane-1,3-diyl]di(2H-pyran-2-one); Homo sapiens [Li-Zhulanov 2018]
- 6,6'-[propane-1,3-diylbis(iminopropane-3,1-diyl)]bis(5H-indeno[1,2-c]isoquinoline-5,11(6H)-dione); Homo sapiens [Nguyen 2012, Lv 2014]
- 6-(10-aminodecyl)-5H-indeno[1,2-c]isoquinoline-5,11(6H)-dione; Homo sapiens [Nguyen 2012]
- 6-(11-aminoundecyl)-5H-indeno[1,2-c]isoquinoline-5,11(6H)-dione; Homo sapiens [Nguyen 2012]
- 6-(12-aminododecyl)-5H-indeno[1,2-c]isoquinoline-5,11(6H)-dione; Homo sapiens [Nguyen 2012]
- 6-(2-aminoethyl)-5H-indeno[1,2-c]isoquinoline-5,11(6H)-dione; Homo sapiens [Nguyen 2012]
- 6-(3-(1H-imidazol-1-yl)propyl)-8-methoxy-3-nitro-5Hindeno[1,2-c]isoquinoline-5,11(6H)-dione; Homo sapiens [Conda-Sheridan 2013]
- 6-(3-aminopropyl)-3-(methylamino)-5H-indeno[1,2-c]isoquinoline-5,11(6H)-dione; Homo sapiens [Conda-Sheridan 2013]
- 6-(3-aminopropyl)-3-nitro-5H-indeno[1,2-c]isoquinoline-5,11(6H)-dione; Homo sapiens [Conda-Sheridan 2013]
- 6-(3-aminopropyl)-5,6-dihydro-8-methoxy-3-nitro-5,11-dioxo-11H-indeno[1,2-c]isoquinoline; Homo sapiens [Conda-Sheridan 2013]
- 6-(3-aminopropyl)-5,6-dihydro-9-methoxy-3-iodo-5,11-dioxo-11H-indeno[1,2-c]isoquinoline; Homo sapiens [Conda-Sheridan 2013]
- 6-(3-aminopropyl)-5H-indeno[1,2-c]isoquinoline-5,11(6H)-dione; Homo sapiens [Conda-Sheridan 2013, Nguyen 2012, Lv 2014]
- 6-(3-aminopropyl)-7-methoxy-3-nitro-5H-indeno[1,2-c]isoquinoline-5,11(6H)-dione; Homo sapiens [Conda-Sheridan 2013]
- 6-(3-aminopropyl)-8-hydroxy-3-nitro-5H-indeno[1,2-c]isoquinoline-5,11(6H)-dione; Homo sapiens [Khomenko 2016]
- 6-(3-aminopropyl)-9-methoxy-3-nitro-5H-indeno[1,2-c]isoquinoline-5,11(6H)-dione; Homo sapiens [Conda-Sheridan 2013]
- 6-(4-aminobutyl)-5H-indeno[1,2-c]isoquinoline-5,11(6H)-dione; Homo sapiens [Nguyen 2012]
- 6-(5-aminopentyl)-5H-indeno[1,2-c]isoquinoline-5,11(6H)-dione; Homo sapiens [Nguyen 2012]
- 6-(6-aminohexyl)-5H-indeno[1,2-c]isoquinoline-5,11(6H)-dione; Homo sapiens [Nguyen 2012]
- 6-(7-aminoheptyl)-5H-indeno[1,2-c]isoquinoline-5,11(6H)-dione; Homo sapiens [Nguyen 2012]
- 6-(8-aminooctyl)-5H-indeno[1,2-c]isoquinoline-5,11(6H)-dione; Homo sapiens [Nguyen 2012]
- 6-(9-aminononyl)-5H-indeno[1,2-c]isoquinoline-5,11(6H)-dione; Homo sapiens [Nguyen 2012]
- 6-[(6-(3-((tert-butoxycarbonyl)amino)propyl)-5,11-dioxo-6,11-dihydro-5H-indeno[1,2-c]isoquinolin-3-yl)amino]-6-oxohexanoic acid; Homo sapiens [Conda-Sheridan 2013]
- 7-(((1R,5S)-6,6-dimethylbicyclo[3.1.1]hept-2-en-2-yl)methoxy)-2,3-dihydrocyclopenta[c]chromen-4(1H)-one; Homo sapiens [Khomenko 2016]
- 7-(((1R,5S)-6,6-dimethylbicyclo[3.1.1]hept-2-en-2-yl)methoxy)-4-methyl-2H-chromen-2-one; Homo sapiens [Khomenko 2016]
- 7-(((1S,5R)-6,6-dimethylbicyclo[3.1.1]hept-2-en-2-yl)methoxy)-2,3-dihydrocyclopenta[c]chromen-4(1H)-one; Homo sapiens [Khomenko 2016]
- 7-(((1S,5R)-6,6-dimethylbicyclo[3.1.1]hept-2-en-2-yl)methoxy)-4-methyl-2H-chromen-2-one; Homo sapiens [Khomenko 2016]
- 7-((3,4,5-trimethoxybenzyl)oxy)-2,3-dihydrocyclopenta[c]chromen-4(1H)-one; Homo sapiens [Khomenko 2016]
- 7-((3-methoxybenzyl) oxy)-4-methyl-2H-chromen-2-one; Homo sapiens [Khomenko 2016]
- 7-((3-methoxybenzyl)oxy)-2,3-dihydrocyclopenta[c]chromen-4(1H)-one; Homo sapiens [Khomenko 2016]
- 7-(2-((1R,5S)-6,6-dimethylbicyclo[3.1.1]hept-2-en-2-yl)ethoxy)-2,3-dihydrocyclopenta[c]chromen-4(1H)-one; Homo sapiens [Khomenko 2016]
- 7-(benzyloxy)-2,3-dihydrocyclopenta[c]chromen-4(1H)-one; Homo sapiens [Khomenko 2016]
- 7-(benzyloxy)-4-methyl-2H-chromen-2-one; Homo sapiens [Khomenko 2016]
- 7-[[(1S,5R)-6,6-dimethylbicyclo[3.1.1]hept-2-en-2-yl]methoxy]-2,3-dihydrobenzo[b]cyclopenta[d]pyran-4(1H)-one; Homo sapiens [Li-Zhulanov 2018]
- 8-methoxymethyl isobutylmethylxanthine (20 microM, 8-MM-IBMX, a selective PDE1 inhibitor, no effect on either JG cell cAMP content or renin release compared to untreated controls); Mus musculus [Ortiz-Capisano 2009]
- 8-thioadenosine 5'-triphosphate; Homo sapiens [Nadel 2014]
- 9,11-dibromo-1,2-dimethyl-7H-thieno[2',3':4,5]pyrimido[6,1-b]quinazolin-7-one; Bos taurus [Laddha 2009]
- 9,11-dibromo-1,2-dimethyl-7H-thieno[2',3':4,5]pyrimido[6,1-b]quinazolin-7-one (PDE1 inhibitor for anti-inflammatory activity assays, the compound is suspended in 0.5% aqueous carboxy methyl cellulose solution and administered orally as well as intraperitoneal to the rats); Rattus norvegicus [Laddha 2009]
- 9,11-dibromo-1-(2-furyl)-3-(4-tolyl)-8H-pyrido[2',3':4,5]pyrimido[6,1-b]quinazolin-8-one; Rattus norvegicus [Laddha 2009]
- 9,11-dibromo-1-(4-chlorophenyl)-3-(4-tolyl)-8H-pyrido[2',3':4,5]pyrimido[6,1-b]quinazolin-8-one; Rattus norvegicus [Laddha 2009]
- 9,11-dibromo-1-(4-chlorophenyl)-7H-thieno[2',3':4,5]pyrimido[6,1-b]quinazolin-7-one; Bos taurus [Laddha 2009]
- 9,11-dibromo-1-(4-chlorophenyl)-7H-thieno[2',3':4,5]pyrimido[6,1-b]quinazolin-7-one (PDE1 inhibitor for anti-inflammatory activity assays, the compound is suspended in 0.5% aqueous carboxy methyl cellulose solution and administered orally as well as intraperitoneal to the rats); Rattus norvegicus [Laddha 2009]
- 9,11-dibromo-1-(4-methoxyphenyl)-3-phenyl-8H-pyrido[2',3':4,5]pyrimido[6,1-b]quinazolin-8-one; Rattus norvegicus [Laddha 2009]
- 9,11-dibromo-1-(4-methoxyphenyl)-7H-thieno[2',3':4,5]pyrimido[6,1-b]quinazolin-7-one; Bos taurus [Laddha 2009]
- 9,11-dibromo-1-(4-methoxyphenyl)-7H-thieno[2',3':4,5]pyrimido[6,1-b]quinazolin-7-one (PDE1 inhibitor for anti-inflammatory activity assays, the compound is suspended in 0.5% aqueous carboxy methyl cellulose solution and administered orally as well as intraperitoneal to the rats); Rattus norvegicus [Laddha 2009]
- 9,11-dibromo-1-(4-methylphenyl)-7H-thieno[2',3':4,5]pyrimido[6,1-b]quinazolin-7-one; Bos taurus [Laddha 2009]
- 9,11-dibromo-1-(4-methylphenyl)-7H-thieno[2',3':4,5]pyrimido[6,1-b]quinazolin-7-one (PDE1 inhibitor for anti-inflammatory activity assays, the compound is suspended in 0.5% aqueous carboxy methyl cellulose solution and administered orally as well as intraperitoneal to the rats); Rattus norvegicus [Laddha 2009]
- 9-bromo-1,2-dimethyl-7H-thieno[2',3':4,5]pyrimido[6,1-b]quinazolin-7-one; Bos taurus [Laddha 2009]
- 9-bromo-1,2-dimethyl-7H-thieno[2',3':4,5]pyrimido[6,1-b]quinazolin-7-one (PDE1 inhibitor for anti-inflammatory activity assays, the compound is suspended in 0.5% aqueous carboxy methyl cellulose solution and administered orally as well as intraperitoneal to the rats); Rattus norvegicus [Laddha 2009]
- 9-bromo-1-(4-chlorophenyl)-3-(4-tolyl)-8H-pyrido[2',3':4,5]pyrimido[6,1-b]quinazolin-8-one; Rattus norvegicus [Laddha 2009]
- 9-bromo-1-(4-chlorophenyl)-7H-thieno[2',3':4,5]pyrimido[6,1-b]quinazolin-7-one; Bos taurus [Laddha 2009]
- 9-bromo-1-(4-chlorophenyl)-7H-thieno[2',3':4,5]pyrimido[6,1-b]quinazolin-7-one (PDE1 inhibitor for anti-inflammatory activity assays, the compound is suspended in 0.5% aqueous carboxy methyl cellulose solution and administered orally as well as intraperitoneal to the rats); Rattus norvegicus [Laddha 2009]
- 9-bromo-1-(4-methoxyphenyl)-7H-thieno[2',3':4,5]pyrimido[6,1-b]quinazolin-7-one; Bos taurus [Laddha 2009]
- 9-bromo-1-(4-methoxyphenyl)-7H-thieno[2',3':4,5]pyrimido[6,1-b]quinazolin-7-one (PDE1 inhibitor for anti-inflammatory activity assays, the compound is suspended in 0.5% aqueous carboxy methyl cellulose solution and administered orally as well as intraperitoneal to the rats); Rattus norvegicus [Laddha 2009]
- 9-bromo-1-(4-methylphenyl)-7H-thieno[2',3':4,5]pyrimido[6,1-b]quinazolin-7-one; Bos taurus [Laddha 2009]
- 9-bromo-1-(4-methylphenyl)-7H-thieno[2',3':4,5]pyrimido[6,1-b]quinazolin-7-one (PDE1 inhibitor for anti-inflammatory activity assays, the compound is suspended in 0.5% aqueous carboxy methyl cellulose solution and administered orally as well as intraperitoneal to the rats); Rattus norvegicus [Laddha 2009]
- adenosine 5'-(gamma-thio-beta,gamma-methylene)triphosphate; Homo sapiens [Nadel 2014]
- ADP; Rattus norvegicus, Homo sapiens, Avena sativa [Futai 1967, Luthje 1985, Udvardy 1970]
- ADP (40% inhibition); Sus scrofa [Razzell 1963]
- ADP (PC-1); Rattus norvegicus [Uriarte 1995]
- ADP (competitive); Homo sapiens, Sus scrofa [Sakura 1998, Razzell 1961b]
- ADP-ribose (competitive to diuridine tetraphosphate); Homo sapiens [Picher 2000]
- ADPgammaS; Rattus norvegicus [Asensio 2007]
- alpha,beta-methylene-adenosine triphosphate (inhibition in decreasing order: alpha,beta-methyl-adenosine triphosphate, ATP, UTP, GTP, CTP); Homo sapiens [Picher 2000]
- alpha,beta-methylene-ADP; Rattus norvegicus [Asensio 2007]
- aminobenzopentathiepine; Homo sapiens [Zakharenko 2015]
- AMP; Homo sapiens, Rattus norvegicus [Luthje 1985, Yano 1985, Asensio 2007]
- AMP (0.5 mM, 70% residual activity); Rattus norvegicus [Henz 2007]
- AMP (0.5 mM, inhibition); Rattus norvegicus [Fuerstenau 2006]
- AMP (100% inhibition); Sus scrofa [Razzell 1963]
- AMP (5'-AMP and slightly 3'-AMP); Rattus norvegicus [Futai 1967]
- AMP (5'-AMP, but 2'-AMP, 3'-AMP, 3': 5'cAMP and 2': 3'cAMP has no inhibiting effects; competitive; product inhibition); Homo sapiens [Sakura 1998]
- AMP (5'-AMP, competitive); Bos taurus [Kelly 1977]
- AMP (PC-1); Rattus norvegicus [Uriarte 1995]
- AMP (product inhibition); Lupinus luteus, Beta vulgaris, Sus scrofa [Jakubowski 1983, Lerch 1972, Razzell 1961b]
- AMP (product inhibition of NPP1); Homo sapiens [Nadel 2014]
- ascorbic acid (slight inhibition); Beta vulgaris [Lerch 1972]
- ATP; Rattus norvegicus, Homo sapiens, Avena sativa [Futai 1967, Sakura 1998, Udvardy 1970, Asensio 2007]
- ATP (20% inhibition); Sus scrofa [Razzell 1963]
- ATP (PC-1); Rattus norvegicus [Uriarte 1995]
- ATP (competitive); Sus scrofa [Razzell 1961b]
- ATP (inhibition in decreasing order: alpha,beta-methylene-adenosine triphosphate, ATP, UTP, GTP, CTP); Homo sapiens [Picher 2000]
- ATPgammaS; Rattus norvegicus [Asensio 2007]
- beta,gamma-methylene-ATP; Rattus norvegicus [Asensio 2007]
- bis(1,3,4-oxadiazol-2-methyl)-5-thione; Bothrops atrox [Khan 2009]
- bis(1,3,4-oxadiazol-2-propyl)-5-thione; Bothrops atrox, Homo sapiens [Khan 2009]
- bis(1,3,4-thiadiazole-2-methyl)-5-thione; Bothrops atrox [Khan 2009]
- cAMP (3 mM, 86% residual activity); Rattus norvegicus [Henz 2007]
- Citric acid (slight inhibition); Homo sapiens [Sakura 1998]
- CMP; Homo sapiens [Luthje 1985]
- CN-; Avena sativa [Udvardy 1970]
- Co2+; Bos taurus [Kanno 1989]
- Co2+ (FS-44: 5'-PDase activity of bifunctional enzyme: cyclic-ribonucleotide phosphomutase-5'-phosphodiesterase); Aspergillus niger [Chohnan 1994]
- Co2+ (no inhibition); Lupinus luteus [Jakubowski 1983]
- CoA; Homo sapiens [Luthje 1985]
- CTP (inhibition in decreasing order: alpha,beta-methylene-adenosine triphosphate, ATP, UTP, GTP, CTP); Homo sapiens [Picher 2000]
- Cu2+; Rattus norvegicus, Bos taurus, Hordeum vulgare [Futai 1967, Kanno 1989, Wang 1993]
- Cu2+ (FS-44: 5'-PDase activity of bifunctional enzyme: cyclic-ribonucleotide phosphomutase-5'-phosphodiesterase); Aspergillus niger [Chohnan 1994]
- Cu2+ (purified enzyme); Sus scrofa [Razzell 1961b]
- Cu2+ (slight inhibition); Avena sativa [Udvardy 1970]
- CuCl2; Rattus norvegicus [Futai 1967]
- CuSO4; Hordeum vulgare, Avena sativa [Wang 1993, Udvardy 1970]
- cystine (slight inhibition); Homo sapiens [Sakura 1998]
- diadenosine polyphosphate (competitive); Rattus norvegicus [Asensio 2007]
- diethyl dicarbonate; Rattus norvegicus [Asensio 2007]
- diisopropyl fluorophosphate (bifunctional enzyme: cyclic-ribonucleotide phosphomutase-5'-phosphodiesterase); Aspergillus niger [Chohnan 1994]
- diphosphate (slight inhibition); Homo sapiens [Sakura 1998]
- dipyramidole (0.1 mM, inhibition, no inhibition at 0.003 mM); Rattus norvegicus [Jackson 2007]
- dithiothreitol; Bos taurus, Homo sapiens, Mus musculus [Fukazawa 1988, Maruyama 1993b]
- dithiothreitol (PC-1); Rattus norvegicus [Uriarte 1995]
- dithiothreitol (inactivation reversed by Zn2+); Homo sapiens [Ito 1987]
- dithiothreitol (liver, spleen, thymus); Mus musculus [Fukazawa 1985]
- DNA; Lactobacillus acidophilus [Sabatini 1969]
- dofetilide; Homo sapiens [Patel 2009]
- EDTA; Rattus norvegicus, Homo sapiens, Bos taurus, Beta vulgaris, Sus scrofa, Hordeum vulgare, Avena sativa, Lactobacillus acidophilus, Daucus carota, Bothrops atrox [Futai 1967, Sakura 1998, Kanno 1989, Lerch 1972, Razzell 1961a, Razzell 1961b, Wang 1993, Maruyama 1993b, Udvardy 1970, Sabatini 1969, Wilson 1975, Khan 2009]
- EDTA (91% inhibition; inactivation reversed by Zn2+); Flammulina velutipes [Kurosawa 1984]
- EDTA (PC-1); Rattus norvegicus, Mus musculus [Uriarte 1995, Rebbe 1991]
- EDTA (PC-1, completely); Mus musculus [Belli 1993]
- EDTA (PC-1, nucleotide pyrophosphatase/phosphodiesterase I: glycine-enhanced inhibition, reversed by Mg2+); Rattus norvegicus [Lopez-Gomez 1998]
- EDTA (complete inhibition, addition of EDTA plus Ca2+ or Mn2+ results in partial inhibition); Rattus norvegicus [Henz 2007]
- EDTA (completely, inactivation reversed by Ca2+, Co2+ and, at best, with Zn2+); Homo sapiens [Luthje 1985]
- EDTA (drastic reduction of activity); Rattus norvegicus [Asensio 2007]
- EDTA (high concentration); Sus scrofa [Razzell 1963]
- EDTA (inactivation reversed by Mg2+, Mn2+, Ca2+, Zn2+ and slightly by Co2+); Daucus carota [Harvey 1970]
- EDTA (inactivation reversed by Zn2+); Rattus norvegicus [Cameselle 1984]
- EDTA (inactivation reversed by Zn2+ to 90% , by Co2+ to 40% , by Ca2+ to 25%); Homo sapiens [Ito 1987]
- EDTA (no inhibition); Lupinus luteus [Jakubowski 1983]
- EGTA; Homo sapiens, Physarum polycephalum [Sakura 1998, Robinson 1986]
- ethyl 2-[(6-(3-aminopropyl)-5,11-dioxo-6,11-dihydro-5Hindeno[1,2-c]isoquinolin-3-yl)amino]acetate; Homo sapiens [Conda-Sheridan 2013]
- FAD; Avena sativa [Udvardy 1970]
- Fe2+ (bifunctional enzyme: cyclic-ribonucleotide phosphomutase-5'-phosphodiesterase); Aspergillus niger [Chohnan 1994]
- Fe3+ (bifunctional enzyme: cyclic-ribonucleotide phosphomutase-5'-phosphodiesterase, 50% inhibition); Aspergillus niger [Chohnan 1994]
- fluoride; Homo sapiens [Picher 2000]
- furamidine; Homo sapiens [Nguyen 2012, Lv 2014, Li-Zhulanov 2018]
- glutathione; Homo sapiens, Beta vulgaris, Daucus carota, Hordeum vulgare, Rattus norvegicus [Ito 1987, Lerch 1972, Harvey 1970, Wang 1993, Cameselle 1984]
- glycine (PC-1, nucleotide pyrophosphatase/phosphodiesterase I: at high concentrations, 100 mM; PC-1, nucleotide pyrophosphatase/phosphodiesterase I: glycine-enhanced inhibition by EDTA, by itself, up to 25 mM, is not inhibitory); Rattus norvegicus [Lopez-Gomez 1998]
- glycine (liver, 0.1 M glycine, inhibition initially 20-30%, 90% inhibition obtained after 60 min preincubation); Rattus norvegicus [Yano 1985]
- GTP; Homo sapiens [Luthje 1985]
- GTP (competitive); Homo sapiens [Maruyama 1993b]
- GTP (inhibition in decreasing order: alpha,beta-methylene-adenosine triphosphate, ATP, UTP, GTP, CTP); Homo sapiens [Picher 2000]
- guanosine 5'-tetraphosphate (competitive); Rattus norvegicus [Cameselle 1984]
- heparin (competitive); Rattus norvegicus [Asensio 2007]
- Hg2+; Rattus norvegicus, Beta vulgaris, Avena sativa [Futai 1967, Lerch 1972, Udvardy 1970]
- Hg2+ (FS-44: 5'-PDase activity of bifunctional enzyme: cyclic-ribonucleotide phosphomutase-5'-phosphodiesterase); Aspergillus niger [Chohnan 1994]
- HgCl2; Rattus norvegicus, Avena sativa [Futai 1967, Udvardy 1970]
- IBMX; Bos taurus [Laddha 2009]
- IBMX (PDE1 inhibitor for anti-inflammatory activity assays, the compound is suspended in 0.5% aqueous carboxy methyl cellulose solution and administered orally as well as intra peritoneal to the rats); Rattus norvegicus [Laddha 2009]
- IC86340 (a PDE1 inhibitor, significantly reduces collagen I in human saphenous vein explants undergoing spontaneous remodeling via ex vivo culture, and acts synergistically with bicarbonate, in the absence of bicarbonate of IC86340, itself has no effect on collagen I protein. PDE1C but not PDE1A is the major isoform responsible for mediating the effects of IC86340. Lysosome inhibitors,. i.e. 2',4'-dichlorobenzamil, a nonselective CNG channel blocker, and the more specific CNG channel blocker, L-cisdiltiazem, block IC86340-mediated collagen I reduction, overview); Rattus norvegicus [Cai 2011]
- indomethacin; Bos taurus [Laddha 2009]
- indomethacin (PDE1 inhibitor for anti-inflammatory activity assays, the compound is suspended in 0.5% aqueous carboxy methyl cellulose solution and administered orally as well as intraperitoneal to the rats); Rattus norvegicus [Laddha 2009]
- isobutylmethylxanthine (100 microM, a nonselective PDE1 inhibitor, increases cAMP and renin relase by 72% and 118%, respectively); Mus musculus [Ortiz-Capisano 2009]
- KF (slight inhibition); Hordeum vulgare [Wang 1993]
- KH2PO4 (slight inhibition); Avena sativa [Udvardy 1970]
- L-cysteine; Beta vulgaris, Daucus carota, Hordeum vulgare, Rattus norvegicus, Bothrops atrox, Homo sapiens [Lerch 1972, Harvey 1970, Wang 1993, Cameselle 1984, Khan 2009]
- L-cysteine (inactivation reversed by Zn2+); Homo sapiens [Ito 1987]
- methyl 2-[(6-(3-aminopropyl)-5,11-dioxo-6,11-dihydro-5Hindeno[1,2-c]isoquinolin-3-yl)amino]-2-oxoacetate; Homo sapiens [Conda-Sheridan 2013]
- methyl 3-[(6-(3-aminopropyl)-5,11-dioxo-6,11-dihydro-5Hindeno[1,2-c]isoquinolin-3-yl)amino]-3-oxopropanoate; Homo sapiens [Conda-Sheridan 2013]
- methyl 4-[(6-(3-aminopropyl)-5,11-dioxo-6,11-dihydro-5Hindeno[1,2-c]isoquinolin-3-yl)amino]-4-oxobutanoate; Homo sapiens [Conda-Sheridan 2013]
- methyl 5-[(6-(3-aminopropyl)-5,11-dioxo-6,11-dihydro-5Hindeno[1,2-c]isoquinolin-3-yl)amino]-5-oxopentanoate; Homo sapiens [Conda-Sheridan 2013]
- methyl 6-[(6-(3-aminopropyl)-5,11-dioxo-6,11-dihydro-5Hindeno[1,2-c]isoquinolin-3-yl)amino]-6-oxohexanoate; Homo sapiens [Conda-Sheridan 2013]
- methyl-3,4-dephostatin (a dephostatin derivative, structure-activity relationship analogues of this active compound that have a chemical substitution at a single position show a dramatic decrease in inhibition activity); Homo sapiens [Comeaux 2014]
- Mn2+; Bos taurus, Homo sapiens [Kanno 1989, Luthje 1985]
- Mn2+ (FS-44: 5'-PDase activity of bifunctional enzyme: cyclic-ribonucleotide phosphomutase-5'-phosphodiesterase); Aspergillus niger [Chohnan 1994]
- Mn2+ (inhibition at higher concentration, 0.1-0.5 mM); Rattus norvegicus [Cameselle 1984]
- Mn2+ (no inhibition); Lupinus luteus [Jakubowski 1983]
- N-(2-[1-[2-(2-methyl-1H-imidazol-1-yl)pyrimidin-4-yl]piperidin-4-yl]ethyl)sulfuric diamide; Homo sapiens [Patel 2009]
- N-(2-[1-[6-(2-methyl-1H-imidazol-1-yl)pyrimidin-4-yl]piperidin-4-yl]ethyl)sulfuric diamide; Homo sapiens [Patel 2009]
- N-(3,7-dimethyloct-6-en-1-yl)tricyclo[3.3.1.1(3,7)]decan-2-amine; Homo sapiens [Li-Zhulanov 2018]
- N-(5-((2R,4R,4aR,7R,8aR)-4-hydroxy-4,7-dimethyloctahydro-2H-chromen-2-yl)thiophen-2-yl)acetamide; Homo sapiens [Li-Zhulanov 2018]
- N-(5-((2R,4R,4aR,7R,8aR)-4-hydroxy-4,7-dimethyloctahydro-2H-chromen-2-yl)thiophen-2-yl)benzamide; Homo sapiens [Li-Zhulanov 2018]
- N-(5-((2R,4R,4aR,7R,8aS)-4-hydroxy-4,7-dimethyloctahydro-2H-chromen-2-yl)thiophen-2-yl)adamantane-1-carboxamide; Homo sapiens [Li-Zhulanov 2018]
- N-(5-((2R,4S,4aR,7R,8aR)-4-hydroxy-4,7-dimethyloctahydro-2H-chromen-2-yl)thiophen-2-yl)acetamide; Homo sapiens [Li-Zhulanov 2018]
- N-(5-((2R,4S,4aR,7R,8aR)-4-hydroxy-4,7-dimethyloctahydro-2H-chromen-2-yl)thiophen-2yl)benzamide; Homo sapiens [Li-Zhulanov 2018]
- N-(5-((2R,4S,4aR,7R,8aS)-4-hydroxy-4,7-dimethyloctahydro-2H-chromen-2-yl)thiophen-2-yl)adamantane-1-carboxamide; Homo sapiens [Li-Zhulanov 2018]
- N-(6-Aminohexyl)-5-chloro-1-naphthalenesulfonamide (W7, 10 microM, a calcium-calmodulin inhibitor); Mus musculus [Ortiz-Capisano 2009]
- N-[2-(1-[6,7-dimethoxy-2-[(E)-2-(pyridin-3-yl)ethenyl]quinazolin-4-yl]piperidin-4-yl)ethyl]sulfuric diamide; Homo sapiens [Patel 2009]
- N-[2-[1-(2-ethyl-6,7-dimethoxyquinazolin-4-yl)piperidin-4-yl]ethyl]sulfuric diamide; Homo sapiens [Patel 2009]
- N-[2-[1-(6,7-dimethoxyquinazolin-4-yl)piperidin-4-yl]ethyl]sulfuric diamide (enzyme binding, structure modelling, overview); Homo sapiens [Patel 2009]
- N-[2-[1-(6-chloroquinazolin-4-yl)piperidin-4-yl]ethyl]sulfuric diamide; Homo sapiens [Patel 2009]
- N-[2-[1-(7-chloroquinazolin-4-yl)piperidin-4-yl]ethyl]sulfuric diamide; Homo sapiens [Patel 2009]
- N-[2-[1-(7-methoxyquinazolin-4-yl)piperidin-4-yl]ethyl]sulfuric diamide; Homo sapiens [Patel 2009]
- N-[6-(3-aminopropyl)-5,11-dioxo-6,11-dihydro-5H-indeno[1,2-c]isoquinolin-3-yl]acetamide; Homo sapiens [Conda-Sheridan 2013]
- N-ethylmaleimide; Homo sapiens [Picher 2000]
- N-ethylmaleimide (lymphoblastoma; tumor cell line, N-ethylmaleimide-sensitive); Mus musculus [Fukazawa 1985]
- N-ethylmaleimide (tumor cell line, N-ethylmaleimide-sensitive); Homo sapiens, Mus musculus [Fukazawa 1988]
- N-phenyl-2-(piperidin-1-yl)acetamide; Homo sapiens [Zakharenko 2015]
- N-phenyl-2-(pyrrolidin-1-yl)acetamide; Homo sapiens [Zakharenko 2015]
- N2,N2-dibutyl-N-[8-(trifluoromethyl)-1,2,3,4,5-benzopentathiepin-6-yl]glycinamide; Homo sapiens [Khomenko 2016]
- Na3AsO4 (slight inhibition); Avena sativa [Udvardy 1970]
- NAD+; Homo sapiens [Luthje 1985]
- NAD+ (competitive); Rattus norvegicus, Avena sativa [Futai 1967, Udvardy 1970]
- NADH; Homo sapiens [Luthje 1985]
- NADP+; Homo sapiens, Avena sativa [Luthje 1985, Udvardy 1970]
- NADPH; Homo sapiens [Luthje 1985]
- NaF (slight inhibition); Avena sativa [Udvardy 1970]
- Naphthomycin (tumor cell line); Mus musculus [Fukazawa 1985]
- neomycin B (a aminoglycoside); Homo sapiens [Nguyen 2012]
- Ni2+; Bos taurus [Kanno 1989]
- Ni2+ (no inhibition); Lupinus luteus [Jakubowski 1983]
- NSC 88915; Homo sapiens [Zakharenko 2015]
- NSC 88915 (a steroid inhibitor); Homo sapiens [Nguyen 2012]
- NSC88915 (a deoxycorticosterone derivative of progesterone coupled to methyl-p-toluene-sulfonate, structure-activity relationship analogues of this active compound that have a chemical substitution at a single position show a dramatic decrease in inhibition activity); Homo sapiens [Comeaux 2014]
- NSC88915 (a steroid inhibitor); Homo sapiens [Lv 2014]
- nucleoside 5'-triphosphate; Homo sapiens [Picher 2000]
- nucleoside 5'monophosphate; Rattus norvegicus [Futai 1967]
- nucleoside-5'-diphosphate; Rattus norvegicus [Futai 1967]
- O-methyl O-(4-nitrophenyl) hydrogen phosphorothioate; Xanthomonas axonopodis [Lassila 2008]
- o-phenanthroline (99% inhibition); Flammulina velutipes [Kurosawa 1984]
- p-chloromercuribenzoate (slight inhibition); Rattus norvegicus [Futai 1967]
- p-Diazobenzenesulfonic acid (DASA: 84% inhibition); Rattus norvegicus [Stefanovic 1995]
- phenylalanine (5 mM, 87% residual activity); Rattus norvegicus [Henz 2007]
- phenylmethylsulfonyl fluoride (FS-44: 5'-PDase activity of bifunctional enzyme: cyclic-ribonucleotide phosphomutase-5'-phosphodiesterase); Aspergillus niger [Chohnan 1994]
- phosphate (slight inhibition); Avena sativa [Udvardy 1970]
- PO43- (competitive); Methanocaldococcus jannaschii [Chen 2004]
- Reducing agents; Beta vulgaris, Daucus carota, Hordeum vulgare [Lerch 1972, Harvey 1970, Wang 1993]
- Reducing agents (inactivation reversed by Zn2+); Homo sapiens [Ito 1987]
- RNA (competitive); Rattus norvegicus [Futai 1967]
- rolipram (a PDE 4 inhibitor); Rattus norvegicus [Laddha 2009]
- sodium orthovanadate; Homo sapiens [Nguyen 2012]
- suramin; Rattus norvegicus [Asensio 2007]
- suramin (0.25 mM, 87% residual activity); Rattus norvegicus [Henz 2007]
- suramin (0.25 mM, about 46% inhibition); Rattus norvegicus [Ruecker 2007]
- suramin (0.25 mM, inhibition); Rattus norvegicus [Fuerstenau 2006]
- terminal 3'-monophosphoryl group of substrates; Rattus norvegicus, Aspergillus niger, Beta vulgaris, Daucus carota, Homo sapiens [Futai 1967, Fujimoto 1977, Lerch 1972, Harvey 1970, Luthje 1985]
- trequinsin (a PDE 3 inhibitor); Rattus norvegicus [Laddha 2009]
- tungstate; Homo sapiens [Nguyen 2012]
- UDP; Rattus norvegicus [Futai 1967]
- UMP; Homo sapiens [Luthje 1985]
- UMP (5'-UMP and very slightly 3'-UMP); Rattus norvegicus [Futai 1967]
- Urea (slight inhibition); Avena sativa [Udvardy 1970]
- UTP; Rattus norvegicus [Futai 1967]

References:
[Futai 1967] Futai, M.; Mizuno, D. A new phosphodiesterase forming nucleoside 5'-monophosphate from rat liver. Its partial purification and substrate specificity for nicotinamide adenine dinucleotide and oligonucleotides (1967), J. Biol. Chem., 242, 5301-5307.
[Sakura 1998] Sakura, H.; Nagashima, S.; Nakashima, A.; Maeda, M. Characterization of fetal serum 5'-nucleotide phosphodiesterase: A novel function as a platelet aggregation inhibitor in fetal circulation (1998), Thromb. Res., 91, 83-89.
[Kanno 1989] Kanno, C.; Ohmura, Y.; Yanagisawa, H. Comparative study of the enzymatic properties of phosphodiesterases I from the plasma membrane of lactating bovine mammary gland and bovine milk fat globule membrane (1989), Agric. Biol. Chem., 53, 607-613.
[Fukazawa 1988] Fukazawa, H.; Nishimura, T.; Tanaka, N.; Suzuki, H. 5'-Nucleotide phosphodiesterase and alkaline phosphatase in tumor cells: evidence for existence of novel species in the cytosol (1988), Biochim. Biophys. Acta, 966, 99-106.
[Fukazawa 1985] Fukazawa, H.; Suzuki, H.; Tanaka, N. A novel tumor-associated molecular species of 5'-nucleotide phosphodiesterase (1985), Biochem. Biophys. Res. Commun., 130, 1072-1077.
[Ito 1987] Ito, K.; Yamamoto, T.; Minamiura, N. Phosphodiesterase I in human urine: purification and characterization of the enzyme (1987), J. Biochem., 102, 359-367.
[Robinson 1986] Robinson, A.K.; Barnes, L.D. Three diadenosine 5',5'''-P1,P4-tetraphosphate hydrolytic enzymes from Physarum polycephalum with differential effects by calcium: a specific dinucleoside polyphosphate pyrophosphohydrolase, a nucleotide pyrophosphatase, and a phosphodiesterase (1986), Arch. Biochem. Biophys., 248, 502-515.
[Jakubowski 1983] Jakubowski, H.; Guranowski, A. Enzymes hydrolyzing ApppA and/or AppppA in higher plants. Purification and some properties of diadenosine triphosphatase, diadenosine tetraphosphatase, and phosphodiesterase from yellow lupin (Lupinus luteus) seeds (1983), J. Biol. Chem., 258, 9982-9989.
[Fujimoto 1977] Fujimoto, M.; Fujiyama, K.; Midorikawa, Y.; Fujishima, T.; Kuninaka, A.; Yoshino, H. Properties of 5'-phosphodiesterase from Aspergillus niger (1977), Agric. Biol. Chem., 41, 737-744.
[Lerch 1972] Lerch, B.; Wolf, G. Isolation of phosphodiesterase from sugar beet leaves (1972), Biochim. Biophys. Acta, 258, 206-218.
[Harvey 1970] Harvey, C.L.; Olson, K.C.; Wright, R. Further purification and properties of phosphodiesterase from the carrot (1970), Biochemistry, 9, 921-925.
[Razzell 1961a] Razzell, W.E. Tissue and intracellular distribution of two phophodiesterases (1961), J. Biol. Chem., 236, 3028-3030.
[Razzell 1961b] Razzell, W.E. Partial purification and properties of phosphodiesterase I from hog kidney (1961), J. Biol. Chem., 236, 3031-3036.
[Wang 1993] Wang, A.Y.; Juang, R.H.; Chang, C.T.; Sung, H.Y. Purification and characterization of 5'-phosphodiesterase from barley rootlets (1993), Biochem. Mol. Biol. Int., 29, 1095-1102.
[Maruyama 1993b] Maruyama, E.; Takashima, S. Characterization of over-expressed alkaline phosphodiesterase I in tumor-derived fibroblasts from patients with neurofibromatosis (1993), Cell Biochem. Funct., 11, 271-277.
[Chohnan 1994] Chohnan, S.; Nagata, T.; Midorikawa, Y. Purification and characterization of a novel bifunctional enzyme, cyclic-ribonucleotide phosphomutase-5'-phosphodiesterase, from Aspergillus niger (1994), Biosci. Biotechnol. Biochem., 58, 250-255.
[Belli 1993] Belli, S.I.; van Driel, I.R.; Goding, J.W. Identification and characterization of a soluble form of the plasma cell membrane glycoprotein PC-1 (5'-nucleotide phosphodiesterase) (1993), Eur. J. Biochem., 217, 421-428.
[Lopez-Gomez 1998] Lopez-Gomez, J.; Costas, M.J.; Meireles Ribeiro, J.; Fernandez, A.; Romero, A.; Avalos, M.; Cameselle, J.C. Glycine-enhanced inhibition of rat liver nucleotide pyrophosphatase/phosphodiesterase-I by EDTA: a full account of the reported inhibition by commercial preparations of acidic fibroblast growth factor (FGF-1) (1998), FEBS Lett., 421, 77-79.
[Uriarte 1995] Uriarte, M.; Stalmans, W.; Hickman, S.; Bollen, M. Regulation of purified hepatic PC-1 (phosphodiesterase-I/nucleotide pyrophosphatase) by threonine auto(de)phosphorylation and by binding of acidic fibroblast growth factor (1995), Biochem. J., 306, 271-277.
[Stefanovic 1995] Stefanovic, V.; Vlahovic, P.; Ardaillou, R. Characterization and control of expression of cell surface alkaline phosphodiesterase I activity in rat mesangial glomerular cells (1995), Renal Physiol. Biochem., 18, 12-20.
[Rebbe 1991] Rebbe, N.F.; Tong, B.D.; Finley, E.M.; Hickman, S. Identification of nucleotide pyrophosphatase/alkaline phosphodiesterase I activity associated with the mouse plasma cell differentiation antigen PC-1 (1991), Proc. Natl. Acad. Sci. USA, 88, 5192-5196.
[Luthje 1985] Luthje, J.; Ogilvie, A. Catabolism of Ap3A and Ap4A in human plasma. Purification and characterization of a glycoprotein complex with 5'-nucleotide phosphodiesterase activity (1985), Eur. J. Biochem., 149, 119-127.
[Kelly 1977] Kelly, S.J.; Butler, L.G. Enzymic hydrolysis of phosphonate esters. Reaction mechanism of intestinal 5'-nucleotide phosphodiesterase (1977), Biochemistry, 16, 1102-1104.
[Udvardy 1970] Udvardy, J.; Marre, E.; Farkas, G.L. Purification and properties of a phosphodiesterase from Avena leaf tissues (1970), Biochim. Biophys. Acta, 206, 392-403.
[Sabatini 1969] Sabatini, Z.J.; Hotchkiss, R.D. Preparation of an exonuclease from Lactobacillus which releases 5'-mononucleotides from polynucleotides (1969), Biochemistry, 8, 4831-4837.
[Razzell 1963] Razzell, W.E. Phosphodiesterases (1963), Methods Enzymol., 6, 236-258.
[Yano 1985] Yano, T.; Funakoshi, I.; Yamashina, I. Purification and properties of nucleotide pyrophosphatase from human placenta (1985), J. Biochem., 98, 1097-1107.
[Wilson 1975] Wilson, C.M. Plant nucleases (1975), Annu. Rev. Plant Physiol., 26, 187-208.
[Kurosawa 1984] Kurosawa, S.i.; Hayashi, M.; Ishizawa, H. Purification and properties of alkaline phosphodiesterase from the fruit body of Flammulina velutipes (1984), Agric. Biol. Chem., 48, 299-305.
[Cameselle 1984] Cameselle, J.C.; Costas, M.J.; Sillero, M.A.G.; Sillero, A. Two low Km hydrolytic activities on dinucleoside 5',5'''-P1,P4-tetraphosphates in rat liver. Characterization as the specific dinucleoside tetraphosphatase and a phosphodiesterase-I-like enzyme (1984), J. Biol. Chem., 259, 2879-2885.
[Picher 2000] Picher, M.; Boucher, R.C. Biochemical evidence for an ecto alkaline phosphodiesterase I in human airways (2000), Am. J. Respir. Cell Mol. Biol., 23, 255-261.
[Chen 2004] Chen, S.; Yakunin, A.F.; Kuznetsova, E.; Busso, D.; Pufan, R.; Proudfoot, M.; Kim, R.; Kim, S.H. Structural and Functional Characterization of a Novel Phosphodiesterase from Methanococcus jannaschii (2004), J. Biol. Chem., 279, 31854-31862.
[Fuerstenau 2006] Fuerstenau, C.R.; Trentin, D.d.S.; Barreto-Chaves, M.L.; Sarkis, J.J. Ecto-nucleotide pyrophosphatase/phosphodiesterase as part of a multiple system for nucleotide hydrolysis by platelets from rats: kinetic characterization and biochemical properties (2006), Platelets, 17, 84-91.
[Henz 2007] Henz, S.L.; Fuerstenau, C.R.; Chiarelli, R.A.; Sarkis, J.J. Kinetic and biochemical characterization of an ecto-nucleotide pyrophosphatase/phosphodiesterase (EC 3.1.4.1) in cells cultured from submandibular salivary glands of rats (2007), Arch. Oral Biol., 52, 916-923.
[Jackson 2007] Jackson, E.K.; Ren, J.; Zacharia, L.C.; Mi, Z. Characterization of renal ecto-phosphodiesterase (2007), J. Pharmacol. Exp. Ther., 321, 810-815.
[Ruecker 2007] Ruecker, B.; Almeida, M.E.; Libermann, T.A.; Zerbini, L.F.; Wink, M.R.; Sarkis, J.J. Biochemical characterization of ecto-nucleotide pyrophosphatase/phosphodiesterase (E-NPP, E.C. 3.1.4.1) from rat heart left ventricle (2007), Mol. Cell. Biochem., 306, 247-254.
[Asensio 2007] Asensio, A.C.; Rodriguez-Ferrer, C.R.; Castaneyra-Perdomo, A.; Oaknin, S.; Rotllan, P. Biochemical analysis of ecto-nucleotide pyrophosphatase phosphodiesterase activity in brain membranes indicates involvement of NPP1 isoenzyme in extracellular hydrolysis of diadenosine polyphosphates in central nervous system (2007), Neurochem. Int., 50, 581-590.
[Lassila 2008] Lassila, J.K.; Herschlag, D. Promiscuous sulfatase activity and thio-effects in a phosphodiesterase of the alkaline phosphatase superfamily (2008), Biochemistry, 47, 12853-12859.
[Patel 2009] Patel, S.D.; Habeski, W.M.; Cheng, A.C.; de la Cruz, E.; Loh, C.; Kablaoui, N.M. Quinazolin-4-piperidin-4-methyl sulfamide PC-1 inhibitors: alleviating hERG interactions through structure based design (2009), Bioorg. Med. Chem. Lett., 19, 3339-3343.
[Laddha 2009] Laddha, S.S.; Bhatnagar, S.P. A new therapeutic approach in Parkinsons disease: some novel quinazoline derivatives as dual selective phosphodiesterase 1 inhibitors and anti-inflammatory agents (2009), Bioorg. Med. Chem., 17, 6796-6802.
[Ortiz-Capisano 2009] Ortiz-Capisano, M.C.; Liao, T.D.; Ortiz, P.A.; Beierwaltes, W.H. Calcium-dependent phosphodiesterase 1C inhibits renin release from isolated juxtaglomerular cells (2009), Am. J. Physiol. Regul. Integr. Comp. Physiol., 297, R1469-R1476.
[Khan 2009] Khan, K.M.; Fatima, N.; Rasheed, M.; Jalil, S.; Ambreen, N.; Perveen, S.; Choudhary, M.I. 1,3,4-Oxadiazole-2(3H)-thione and its analogues: a new class of non-competitive nucleotide pyrophosphatases/phosphodiesterases 1 inhibitors (2009), Bioorg. Med. Chem., 17, 7816-7822.
[Cai 2011] Cai, Y.; Miller, C.L.; Nagel, D.J.; Jeon, K.I.; Lim, S.; Gao, P.; Knight, P.A.; Yan, C. Cyclic nucleotide phosphodiesterase 1 regulates lysosome-dependent type I collagen protein degradation in vascular smooth muscle cells (2011), Arterioscler. Thromb. Vasc. Biol., 31, 616-623.
[Conda-Sheridan 2013] Conda-Sheridan, M.; Reddy, P.V.; Morrell, A.; Cobb, B.T.; Marchand, C.; Agama, K.; Chergui, A.; Renaud, A.; Stephen, A.G.; Bindu, L.K.; Pommier, Y.; Cushman, M. Synthesis and biological evaluation of indenoisoquinolines that inhibit both tyrosyl-DNA phosphodiesterase I (Tdp1) and topoisomerase I (Top1) (2013), J. Med. Chem., 56, 182-200.
[Comeaux 2014] Comeaux, E.Q.; van Waardenburg, R.C. Tyrosyl-DNA phosphodiesterase I resolves both naturally and chemically induced DNA adducts and its potential as a therapeutic target (2014), Drug Metab. Rev., 46, 494-507.
[Nguyen 2012] Nguyen, T.X.; Morrell, A.; Conda-Sheridan, M.; Marchand, C.; Agama, K.; Bermingham, A.; Bermingam, A.; Stephen, A.G.; Chergui, A.; Naumova, A.; Fisher, R.; OKeefe, B.R.; Pommier, Y.; Cushman, M. Synthesis and biological evaluation of the first dual tyrosyl-DNA phosphodiesterase I (Tdp1)-topoisomerase I (Top1) inhibitors (2012), J. Med. Chem., 55, 4457-4478.
[Lv 2014] Lv, P.C.; Agama, K.; Marchand, C.; Pommier, Y.; Cushman, M. Design, synthesis, and biological evaluation of O-2-modified indenoisoquinolines as dual topoisomerase I-tyrosyl-DNA phosphodiesterase I inhibitors (2014), J. Med. Chem., 57, 4324-4336.
[Nadel 2014] Nadel, Y.; Lecka, J.; Gilad, Y.; Ben-David, G.; Foerster, D.; Reiser, G.; Kenigsberg, S.; Camden, J.; Weisman, G.A.; Senderowitz, H.; Sevigny, J.; Fischer, B. Highly potent and selective ectonucleotide pyrophosphatase/phosphodiesterase I inhibitors based on an adenosine 5-(alpha or gamma)-thio-(alpha,beta- or beta,gamma)-methylenetriphosphate scaffold (2014), J. Med. Chem., 57, 4677-4691.
[Zakharenko 2015] Zakharenko, A.; Khomenko, T.; Zhukova, S.; Koval, O.; Zakharova, O.; Anarbaev, R.; Lebedeva, N.; Korchagina, D.; Komarova, N.; Vasiliev, V.; Reynisson, J.; Volcho, K.; Salakhutdinov, N.; Lavrik, O. Synthesis and biological evaluation of novel tyrosyl-DNA phosphodiesterase 1 inhibitors with a benzopentathiepine moiety (2015), Bioorg. Med. Chem., 23, 2044-2052 .
[Khomenko 2016] Khomenko, T.; Zakharenko, A.; Odarchenko, T.; Arabshahi, H.J.; Sannikova, V.; Zakharova, O.; Korchagina, D.; Reynisson, J.; Volcho, K.; Salakhutdinov, N.; Lavrik, O. New inhibitors of tyrosyl-DNA phosphodiesterase I (Tdp 1) combining 7-hydroxycoumarin and monoterpenoid moieties (2016), Bioorg. Med. Chem., 24, 5573-5581 .
[Li-Zhulanov 2018] Li-Zhulanov, N.S.; Zakharenko, A.L.; Chepanova, A.A.; Patel, J.; Zafar, A.; Volcho, K.P.; Salakhutdinov, N.F.; Reynisson, J.; Leung, I.K.H.; Lavrik, O.I. A novel class of tyrosyl-DNA phosphodiesterase 1 inhibitors that contains the octahydro-2H-chromen-4-ol scaffold (2018), Molecules, 23, E2468 .